Relations of Homo sapiens TRAF3IP1 in Comparative Toxicogenomics Database, through Pathway Commons

TRAF3IP1 is affected by 4,4'-sulfonyldiphenol [PMID 31601247]; Aflatoxin B2 alpha [PMID 30157460]; FR900359 [PMID 37730182]; N(alpha)-methyl-L-tryptophan [PMID 31054353]; Vitamin E [PMID 19244175]; aflatoxin B1 [PMID 30157460]; benzo[a]pyrene diol epoxide I [PMID 19150397]; bisphenol A [PMID 31601247]; copper(II) sulfate [PMID 19549813]; crotonaldehyde [PMID 20471460]; cyclosporin A [PMID 25562108]; ethyl methanesulfonate [PMID 23649840]; fulvestrant [PMID 31601247]; methyl methanesulfonate [PMID 23649840]; valproic acid [PMID 24935251].